DNAPKcs inhibition augments efficacy of ICB by reactivating immune microenvironment
Targeting NHEJ activates STING signaling through MYC degradation to boost antitumor immunity in SCLC. Subhamoy Chakraborty, et al. Nat Commun. 2026;17(NA). PMC13003128, F8

We demonstrate that pharmacological inhibition of DNAPKcs leads to apoptosis, MYC degradation, and micronuclei formation. Downregulation of MYC and micronuclei formation can lead to cGAS/STING pathway activation, interferon pathway upregulation, and increased pro-inflammatory chemokines and MHC-I. DNAPKcs inhibition with or without PD-L1 blockade leads to significant anti-tumor response in SCLC models. This figure was created in BioRender. Sen, T. (2025) https://BioRender.com/k1za30a

Automatic matches of the figure's words to Homo sapiens gene names (unchecked): CGAS, TBK1, IRF3, CCL5, GSK3B
Automatic matches of the figure's words to Mus musculus gene names (unchecked): Cgas, Tbk1, Myc, Irf3, Ccl5, Gsk3b
